Organism: Clostridium sp. L2-50
Source: RegPrecise 3
Regulator type: RNA regulatory element
Size: 3 genes in 1 operons
Method: comparative genomics reconstruction; positions are relative to the first gene's start codon

Regulated operons:
- infC-rpmI-rplT. Element: CAAGAAAGCAGAGTA... at -156 (score 50.7). Genes: infC (CLOL250_00814): Translation initiation factor 3; rpmI (CLOL250_00815): LSU ribosomal protein L35p; rplT (CLOL250_00816): LSU ribosomal protein L20p.

Regulon: L20_leader regulon
Biological process: Ribosome biogenesis
Regulator family: RF00558
Regulog: L20_leader - Clostridiaceae
